Syn3 (MGI:MGI:1351334)
GO-CAM causal activity model. Organism: Mus musculus.

Other statements:
- Syn3 (located in postsynaptic density) [direct assay: PMID 17114649]
- Syn3 (located in synapse) [direct assay: PMID 15071120]
- Syn3 (located in synaptic vesicle membrane) [direct assay: PMID 15071120]